Aminosugars metabolism in Pseudomonas aeruginosa PAO1
Subsystem of Published model iMO1056, a genome-scale metabolic model of Pseudomonas aeruginosa PAO1. It holds 1 reaction and 1 gene.
The model file names no subsystems; reactions are grouped by the subsystem or pathway that their identifiers have in BiGG, VMH, KEGG or MetaCyc, so a group may be only a fragment of its pathway.

1. UDP-N-acetylglucosamine 4-epimerase, EC 5.1.3.2, 5.1.3.7
   UDP-N-acetyl-D-glucosamine => UDP-N-acetyl-D-galactosamine  (cytosol)
   Genes: wbpM